Pathway: Arginine biosynthesis
KEGG reference pathway map00220
Class: Metabolism > Amino acid metabolism

## Arginine biosynthesis, glutamate => acetylcitrulline => arginine (module M00845)
Step 1: L-Glutamate => N-Acetyl-L-glutamate. Reaction R00259: Acetyl-CoA + L-Glutamate <=> CoA + N-Acetyl-L-glutamate [EC 2.3.1.1]. Catalysed by amino-acid N-acetyltransferase (ARG2, K00618); amino-acid N-acetyltransferase (argA, K00619); glutamate N-acetyltransferase / amino-acid N-acetyltransferase (argJ, K00620); N-acetylglutamate synthase (NAGS, K11067); argininosuccinate lyase / amino-acid N-acetyltransferase (argHA, K14681); amino-acid N-acetyltransferase (argAB, K14682); N-acetylglutamate synthase (K22476); N-acetylglutamate synthase (argO, K22477); bifunctional N-acetylglutamate synthase/kinase (K22478). Genes: human NAGS; budding yeast ARG2, ARG7; Arabidopsis AT2G37500, NAGS1, NAGS2; E. coli argA.
Step 2: N-Acetyl-L-glutamate => N-Acetyl-L-glutamate 5-phosphate. Reaction R02649: ATP + N-Acetyl-L-glutamate <=> ADP + N-Acetyl-L-glutamate 5-phosphate [EC 2.7.2.8]. Catalysed by acetylglutamate kinase (argB, K00930); N-acetyl-gamma-glutamyl-phosphate reductase / acetylglutamate kinase (ARG56, K12659); bifunctional N-acetylglutamate synthase/kinase (K22478). Genes: budding yeast ARG56; Arabidopsis NAGK; E. coli argB.
Step 3: N-Acetyl-L-glutamate 5-phosphate => N-Acetyl-L-glutamate 5-semialdehyde. Reaction R03443: N-Acetyl-L-glutamate 5-semialdehyde + Orthophosphate + NADP+ <=> N-Acetyl-L-glutamate 5-phosphate + NADPH + H+ [EC 1.2.1.38]. Catalysed by N-acetyl-gamma-glutamyl-phosphate reductase (argC, K00145); N-acetyl-gamma-glutamyl-phosphate reductase / acetylglutamate kinase (ARG56, K12659). Genes: budding yeast ARG56; Arabidopsis AT2G19940; E. coli argC.
Step 4: N-Acetyl-L-glutamate 5-semialdehyde => N-Acetylornithine. Reaction R02283: N-Acetylornithine + 2-Oxoglutarate <=> N-Acetyl-L-glutamate 5-semialdehyde + L-Glutamate [EC 2.6.1.11]. Catalysed by acetylornithine aminotransferase (argD, K00818); acetylornithine/N-succinyldiaminopimelate aminotransferase (argD, K00821). Genes: budding yeast ARG8; Arabidopsis WIN1; E. coli argD.
Step 5: N-Acetylornithine + Carbamoyl phosphate => N-Acetyl-L-citrulline. Reaction R07245: Carbamoyl phosphate + N-Acetylornithine <=> Orthophosphate + N-Acetyl-L-citrulline [EC 2.1.3.9]. Catalysed by N-acetylornithine carbamoyltransferase (argF, K09065).
Step 6: N-Acetyl-L-citrulline => L-Citrulline. Reaction R09107: N-Acetyl-L-citrulline + H2O <=> Acetate + L-Citrulline [EC 3.5.1.16]. Catalysed by acetylornithine deacetylase (argE, K01438). Genes: Arabidopsis AT4G17830; E. coli argE.
Step 7: L-Citrulline + L-Aspartate => N-(L-Arginino)succinate. Reaction R01954: ATP + L-Citrulline + L-Aspartate <=> AMP + Diphosphate + N-(L-Arginino)succinate [EC 6.3.4.5]. Catalysed by argininosuccinate synthase (argG, ASS1, K01940). Genes: human ASS1; budding yeast ARG1; Arabidopsis AT4G24830; E. coli argG.
Step 8: N-(L-Arginino)succinate => L-Arginine + Fumarate. Reaction R01086: N-(L-Arginino)succinate <=> Fumarate + L-Arginine [EC 4.3.2.1]. Catalysed by argininosuccinate lyase (argH, ASL, K01755); argininosuccinate lyase / amino-acid N-acetyltransferase (argHA, K14681). Genes: human ASL; budding yeast ARG4; Arabidopsis AT5G10920; E. coli argH.

## Ornithine-ammonia cycle (module M00978)
Step 1: Ammonia => L-Glutamine. Reaction R00253: ATP + L-Glutamate + Ammonia <=> ADP + Orthophosphate + L-Glutamine [EC 6.3.1.2]. Catalysed by glutamine synthetase (glnA, GLUL, K01915). Genes: human GLUL; budding yeast GLN1; Arabidopsis GLN1;5, GSR2, GLN1.3, GLN1;4, GS2, GSR_1; E. coli glnA.
Step 2: L-Glutamine => Carbamoyl phosphate. Reaction R00575: 2 ATP + L-Glutamine + HCO3- + H2O <=> 2 ADP + Orthophosphate + L-Glutamate + Carbamoyl phosphate [EC 6.3.5.5]. Catalysed by carbamoyl-phosphate synthase (K01954); carbamoyl-phosphate synthase large subunit (carB, CPA2, K01955); carbamoyl-phosphate synthase small subunit (carA, CPA1, K01956); carbamoyl-phosphate synthase / aspartate carbamoyltransferase / dihydroorotase (CAD, K11540); carbamoyl-phosphate synthase / aspartate carbamoyltransferase (URA2, K11541). Genes: human CAD; budding yeast CPA2, CPA1, URA2; Arabidopsis CARB, CARA; E. coli carB, carA.
Step 3: Carbamoyl phosphate => L-Citrulline. Reaction R01398: Carbamoyl phosphate + L-Ornithine <=> Orthophosphate + L-Citrulline [EC 2.1.3.3]. Catalysed by ornithine carbamoyltransferase (OTC, argF, K00611). Genes: human OTC; budding yeast ARG3; Arabidopsis OTC; E. coli argF, argI.
Step 4: L-Citrulline => N-(L-Arginino)succinate. Reaction R01954 (argG), as in step 7 of module M00845.
Step 5: N-(L-Arginino)succinate => L-Arginine. Reaction R01086 (argH, argHA), as in step 8 of module M00845.
Step 6: L-Arginine => CO2 + Ammonia. Reaction R13308: L-Arginine + 2 H2O <=> L-Ornithine + CO2 + 2 Ammonia [EC 3.5.3.27]. Catalysed by arginine dihydrolase (argZ, K27545); arginine dihydrolase / ornithine cyclodeaminase (argZ, K27542).

## Ornithine biosynthesis, glutamate => ornithine (module M00028)
Step 1: L-Glutamate => N-Acetyl-L-glutamate. Reaction R00259 (ARG2, argA, argJ, NAGS, argHA, argAB, N-acetylglutamate synthase, argO, bifunctional N-acetylglutamate synthase/kinase), as in step 1 of module M00845.
Step 2: N-Acetyl-L-glutamate => N-Acetyl-L-glutamate 5-phosphate. Reaction R02649 (argB, ARG56, bifunctional N-acetylglutamate synthase/kinase), as in step 2 of module M00845.
Step 3: N-Acetyl-L-glutamate 5-phosphate => N-Acetyl-L-glutamate 5-semialdehyde. Reaction R03443 (argC, ARG56), as in step 3 of module M00845.
Step 4: N-Acetyl-L-glutamate 5-semialdehyde => N-Acetylornithine. Reaction R02283 (argD), as in step 4 of module M00845.
Step 5: N-Acetylornithine => L-Ornithine. Reaction R00669: N-Acetylornithine + H2O <=> Acetate + L-Ornithine [EC 3.5.1.14, 3.5.1.16]. Catalysed by acetylornithine deacetylase (argE, K01438); aminoacylase (ACY1, K14677). Genes: human ABHD14A-ACY1, ACY1; Arabidopsis AT4G17830, AT1G44180, AT1G44820, AQI; E. coli argE. Alternatively: Reaction R02282: N-Acetylornithine + L-Glutamate <=> L-Ornithine + N-Acetyl-L-glutamate [EC 2.3.1.35]. Catalysed by glutamate N-acetyltransferase / amino-acid N-acetyltransferase (argJ, K00620). Genes: budding yeast ARG7; Arabidopsis AT2G37500.

## Urea cycle (module M00029)
Step 1: Ammonia => Carbamoyl phosphate. Reaction R00149: 2 ATP + Ammonia + CO2 + H2O <=> 2 ADP + Orthophosphate + Carbamoyl phosphate [EC 6.3.4.16]. Catalysed by carbamoyl-phosphate synthase (ammonia) (CPS1, K01948). Genes: human CPS1.
Step 2: Carbamoyl phosphate + L-Ornithine => L-Citrulline. Reaction R01398 (OTC), as in step 3 of module M00978.
Step 3: L-Citrulline + L-Aspartate => N-(L-Arginino)succinate. Reaction R01954 (argG), as in step 7 of module M00845.
Step 4: N-(L-Arginino)succinate => L-Arginine + Fumarate. Reaction R01086 (argH, argHA), as in step 8 of module M00845.
Step 5: L-Arginine => L-Ornithine + Urea. Reaction R00551: L-Arginine + H2O <=> L-Ornithine + Urea [EC 3.5.3.1]. Catalysed by arginase (rocF, arg, K01476). Genes: human ARG1, ARG2; budding yeast CAR1; Arabidopsis ARGAH2, ARGAH1.

## Ornithine biosynthesis, mediated by LysW, glutamate => ornithine (module M00763)
Step 1: L-Glutamate => LysW-L-glutamate. Reaction R10929: L-Glutamate + alpha-Aminoadipate carrier protein LysW + ATP <=> LysW-L-glutamate + ADP + Orthophosphate [EC 6.3.2.60, 6.3.2.-]. Catalysed by glutamate---[amino group carrier protein] ligase (argX, K19412); alpha-aminoadipate-LysW ligase/glutamate-LysW ligase (K25032).
Step 2: LysW-L-glutamate => LysW-L-glutamyl 5-phosphate. Reaction R10930: LysW-L-glutamate + ATP <=> LysW-L-glutamyl 5-phosphate + ADP [EC 2.7.2.19, 2.7.2.-]. Catalysed by [amino group carrier protein]-L-2-aminoadipate/L-glutamate 6-kinase (lysZ, argB, K05828).
Step 3: LysW-L-glutamyl 5-phosphate => LysW-L-glutamate 5-semialdehyde. Reaction R10931: LysW-L-glutamyl 5-phosphate + NADPH + H+ <=> LysW-L-glutamate 5-semialdehyde + NADP+ + Orthophosphate [EC 1.2.1.106]. Catalysed by [amino group carrier protein]-6-phospho-L-2-aminoadipate/5-phospho-L-glutamate reductase (lysY, argC, K05829).
Step 4: LysW-L-glutamate 5-semialdehyde => LysW-L-ornithine. Reaction R10932: LysW-L-glutamate 5-semialdehyde + L-Glutamate <=> LysW-L-ornithine + 2-Oxoglutarate [EC 2.6.1.-]. Catalysed by [amino-group carrier protein]-gamma-(L-lysyl/L-ornithyl)-L-glutamate aminotransferase (lysJ, argD, K05830).
Step 5: LysW-L-ornithine => L-Ornithine. Reaction R10933: LysW-L-ornithine + H2O <=> L-Ornithine + alpha-Aminoadipate carrier protein LysW [EC 3.5.1.132]. Catalysed by [amino group carrier protein]-lysine/ornithine hydrolase (lysK, argE, K05831).

## Further reactions
L-Glutamate <=> Ammonia. Reaction R00243: L-Glutamate + NAD+ + H2O <=> 2-Oxoglutarate + Ammonia + NADH + H+ [EC 1.4.1.14, 1.4.1.2, 1.4.1.3]. Catalysed by glutamate dehydrogenase (gudB, rocG, K00260); glutamate dehydrogenase (NAD(P)+) (GLUD1_2, gdhA, K00261); glutamate dehydrogenase (GDH2, K15371). Genes: human GLUD1, GLUD2; budding yeast GDH2; Arabidopsis GDH3, GDH2, GDH1.
Ammonia <=> Carbamoyl phosphate. Reaction R00150: ATP + Ammonia + HCO3- <=> ADP + Carbamoyl phosphate + H2O [EC 2.7.2.2]. Catalysed by carbamate kinase (arcC, K00926). Genes: E. coli yahI, ybcF, yqeA.
L-Glutamate <=> Ammonia. Reaction R00248: L-Glutamate + NADP+ + H2O <=> 2-Oxoglutarate + Ammonia + NADPH + H+ [EC 1.4.1.13, 1.4.1.3, 1.4.1.4]. Catalysed by glutamate dehydrogenase (NAD(P)+) (GLUD1_2, gdhA, K00261); glutamate dehydrogenase (NADP+) (gdhA, K00262). Genes: human GLUD1, GLUD2; budding yeast GDH3, GDH1; Arabidopsis GDH3, GDH2, GDH1, AT1G51720; E. coli gdhA.
L-Arginine <=> L-Citrulline. Reaction R00552: L-Arginine + H2O <=> L-Citrulline + Ammonia [EC 3.5.3.6]. Catalysed by arginine deiminase (arcA, K01478).
L-Arginine <=> L-Citrulline. Reaction R00557: 2 L-Arginine + 4 Oxygen + 3 NADPH + 3 H+ <=> 2 Nitric oxide + 2 L-Citrulline + 3 NADP+ + 4 H2O [EC 1.14.13.39]. Catalysed by nitric-oxide synthase, brain (NOS1, K13240); nitric-oxide synthase, inducible (NOS2, K13241); nitric-oxide synthase, endothelial (NOS3, K13242). Genes: human NOS1, NOS2, NOS3.
L-Arginine <=> L-Citrulline. Reaction R11711: 2 L-Arginine + 3 Reduced flavodoxin + 4 Oxygen <=> 2 L-Citrulline + 2 Nitric oxide + 3 Oxidized flavodoxin + 4 H2O [EC 1.14.14.47]. Catalysed by nitric-oxide synthase, bacterial (nos, K00491).
L-Glutamine => Ammonia. Reaction R00256: L-Glutamine + H2O <=> L-Glutamate + Ammonia [EC 1.4.1.13, 1.4.1.14, 1.4.7.1, 2.6.1.123, 2.6.1.85, 3.5.1.2, 3.5.1.38, 4.3.2.10, 4.3.3.6, 6.3.4.2, 6.3.5.13, 6.3.5.2, 6.3.5.4, 6.3.5.5]. Catalysed by glutaminase (glsA, GLS, K01425); carbamoyl-phosphate synthase (K01954); carbamoyl-phosphate synthase large subunit (carB, CPA2, K01955); carbamoyl-phosphate synthase small subunit (carA, CPA1, K01956); glutamin-(asparagin-)ase (aspQ, ansB, K05597); carbamoyl-phosphate synthase / aspartate carbamoyltransferase / dihydroorotase (CAD, K11540); carbamoyl-phosphate synthase / aspartate carbamoyltransferase (URA2, K11541); phosphoribosylformylglycinamidine synthase subunit PurQ / glutaminase (purQ, K23265). Genes: human GLS2, GLS, CAD; budding yeast CPA2, CPA1, URA2; Arabidopsis CARB, CARA; E. coli glsA, glsB, carB, carA.
Urea <=> Urea-1-carboxylate. Reaction R00774: ATP + Urea + HCO3- <=> ADP + Orthophosphate + Urea-1-carboxylate [EC 6.3.4.6]. Catalysed by urea/guanidine carboxylase (uca, K01941); urea carboxylase / allophanate hydrolase (DUR1, K14541). Genes: budding yeast DUR12.
Urea-1-carboxylate => CO2. Reaction R00005: Urea-1-carboxylate + H2O <=> 2 CO2 + 2 Ammonia [EC 3.5.1.54]. Catalysed by allophanate hydrolase (atzF, K01457); urea carboxylase / allophanate hydrolase (DUR1, K14541). Genes: budding yeast DUR12.
Urea => Ammonia + HCO3-. Reaction R13420: Urea + 2 H2O <=> HCO3- + 2 Ammonia [EC 3.5.1.5]. Catalysed by urease (URE, K01427); urease subunit alpha (ureC, K01428); urease subunit beta (ureB, K01429); urease subunit gamma (ureA, K01430); urease subunit gamma/beta (ureAB, K14048). Genes: Arabidopsis URE.
2-Oxoglutarate => L-Glutamate. Reaction R00258: L-Alanine + 2-Oxoglutarate <=> Pyruvate + L-Glutamate [EC 2.6.1.2]. Catalysed by alanine transaminase (GPT, ALT, K00814); alanine-synthesizing transaminase (alaA, K14260); glutamate--glyoxylate aminotransferase (GGAT, K14272). Genes: human GPT, GPT2; budding yeast ALT2, ALT1; Arabidopsis AlaAT1, ALAAT2, GGT1, AOAT2; E. coli alaA.
2-Oxoglutarate => L-Glutamate. Reaction R00355: L-Aspartate + 2-Oxoglutarate <=> Oxaloacetate + L-Glutamate [EC 2.6.1.1]. Catalysed by aspartate aminotransferase, chloroplastic (ASP5, K00811); aspartate aminotransferase (aspB, K00812); aspartate aminotransferase (aspC, K00813); aspartate aminotransferase (yhdR, K11358); aspartate aminotransferase, cytoplasmic (GOT1, AAT2, K14454); aspartate aminotransferase, mitochondrial (GOT2, K14455). Genes: human GOT1L1, GOT1, GOT2; budding yeast AAT2, AAT1; Arabidopsis ASP5, ASP4, ASP3, ASP2, ASP1; E. coli aspC.

## Modules
Ornithine biosynthesis, glutamate => ornithine (M00028)
Urea cycle (M00029)
Ornithine biosynthesis, mediated by LysW, glutamate => ornithine (M00763)
Arginine biosynthesis, ornithine => arginine (M00844)
Arginine biosynthesis, glutamate => acetylcitrulline => arginine (M00845)
Ornithine-ammonia cycle (M00978)

## Network elements (human)
Urea cycle (N00593)
Obligate allosteric activation of CPS1 by NAG (N00599)

## Related pathways
Citrate cycle (TCA cycle) (map00020)
Pyrimidine metabolism (map00240)
Alanine, aspartate and glutamate metabolism (map00250)
Arginine and proline metabolism (map00330)
D-Amino acid metabolism (map00470)
Nitrogen metabolism (map00910)

## Cross-references
GO: 0006526
